Automatic matches of the figure's words to Homo sapiens gene names (unchecked): IL6, MAPK14, CXCL8, SRC, MAPK12, MAPK13, MAPK11, LDHC, MAPK8, MAPK10, LDHA, MAPK9, NFKB1, LDHB

Caption: Schematic illustration of the proposed mechanism of LDH-NP-induced toxicity in A549 cells. Oxidative stress caused by LDH-NPs activates SFK-JNK and p38-NF-κB signaling pathway, which increases expression of protective antioxidant enzymes, such as CAT, GR, SOD, and HO-1. However, this signaling activation concomitantly leads to induction of the proinflammatory mediators, IL-6 and IL-8.Abbreviations: IL, interleukin; JNK, c-Jun-N-terminal kinase; SFK, Src family kinase; LDH-NPs, layered double hydroxide nanoparticles; NF-κB, nuclear factor kappa B; CAT, catalase; GR, glucose reductase; SOD, superoxide dismutase; HO-1, heme oxygenase-1.
Paper: Oxidative stress by layered double hydroxide nanoparticles via an SFK-JNK and p38-NF-κB signaling pathway mediates induction of interleukin-6 and interleukin-8 in human lung epithelial cells. Soo-Jin Choi, et al. Int J Nanomedicine. 2015;10:3217-3229. PMC4425322, F9
Pathway figure: The proposed mechanism of LDH-NP-induced toxicity in A549 cells
